SynGO synapse annotation of Cadm1
Organism: Mus musculus
Type: Gene Ontology causal activity model
Rationale: The results in Fig. 6C,D show that SynCAM 1 is required so that the postsynaptic protein Farp1 can regulate presynaptic active zone composition. Specifically, elevating Farp1 selectively in postsynaptic neurons increases the intensity of staining for the active zone marker Bassoon in presynaptic neurons that form inputs onto these neurons, and this Farp1-dependent increase in Bassoon intensity does not occur when SynCAM 1 is knocked-out.. Experimental description: The authors used a construct cloned from a mouse library, see SynGO entry 1018

Annotated activities:
1. activity of Cadm1 [cell-based assay, confocal microscopy, knockout, over expression analysis: PMID 23209303]
   part of: retrograde trans-synaptic signaling by trans-synaptic protein complex (occurs in hippocampal formation) [PMID 23209303]

Gene products: Cadm1